Ortholog: lytic cellulose monooxygenase (C1-hydroxylating)
KEGG ortholog K29185
Symbol: LPMO10
EC: 1.14.99.54
